Organism: Escherichia coli K-12 MG1655
EC: 2.3.1.210
General function: Involved in protein binding
Specific function: Transaminase converting thymidine diphosphate(TDP)-4- keto-6-deoxy-D-glucose to TDP-4-amino-4,6-dideoxy-D-galactose, the immediate precursor of the ECA sugar TDP-Fuc4NAc

Pathways:
Secondary Metabolites: enterobacterial common antigen biosynthesis (PW000959); Secondary Metabolites: enterobacterial common antigen biosynthesis 2 (PW002045); Secondary Metabolites: enterobacterial common antigen biosynthesis 3 (PW002046)

Metabolites:
dTDP-thomosamine; Acetyl-CoA; Coenzyme A; dTDP-4-Acetamido-4,6-dideoxy-D-galactose; dTDP-D-Fucosamine; Hydrogen ion; TDP-Fuc4NAc

Gene Ontology:
Function: acetyltransferase activity; acyltransferase activity; catalytic activity; N-acetyltransferase activity; transferase activity; transferase activity, transferring acyl groups; transferase activity, transferring acyl groups other than amino-acyl groups
Process: metabolic process

References:
PMID 8366065, PMID 9278503, PMID 1379743, PMID 16738553, PMID 16397293

Protein: Lipopolysaccharide biosynthesis protein rffC (rffC, b3790, UniProt P27832)